Organism: Homo sapiens
Source: PhosphoSitePlus regulatory sites

Modified sites with a known effect (5):
- S99 phosphorylation: MSVTRSNsLRRDSPP | function: molecular association, regulation; intracellular localization; phosphorylation | process: carcinogenesis, induced; cell motility, induced; cytoskeletal reorganization; cell motility, inhibited | protein binding: 14-3-3 zeta (induced); 14-3-3 gamma (induced) | PMID 23841590; 35593474; 35969127
- S181 phosphorylation: SRDKRPLsGPDVGTP | function: molecular association, regulation; intracellular localization | process: cell motility, induced; cytoskeletal reorganization | protein binding: 14-3-3 sigma (induced) | PMID 35969127
- S291 phosphorylation: PGPPGPRsPQREPQR | process: carcinogenesis, induced; cell growth, induced; signaling pathway regulation | note: ?-catenin/c-Myc, MEK/ERK signaling pathway | PMID 34262144
- K473 methylation: SKEVPRRkSLVGTPY | domain Pkinase | function: intracellular localization | process: cytoskeletal reorganization; cell motility, inhibited; cell adhesion, inhibited | note: decreases formation of filopodia and actin structures, inhibits paxillin localization to focal adhesions, inhibits invasion | PMID 33051544
- S474 phosphorylation: KEVPRRKsLVGTPYW | domain Pkinase | function: intracellular localization; enzymatic activity, induced | process: carcinogenesis, induced; cell growth, altered | PMID 11668177; 20926745; 29849120; 35969127

Protein: PAK4 (p21 (RAC1) activated kinase 4)
Protein type: EC 2.7.11.1; KINASE; Kinase, protein; Protein kinase, STE; Protein kinase, Ser/Thr (non-receptor)
UniProt: O96013
